EC 7.1.3.2: Na+-exporting diphosphatase (BRENDA)

Protein:
- Anaerostipes caccae, Chlorobium limicola, Clostridium tetani, Desulfuromonas acetoxidans [Luoto 2011]

Substrates and products:
- diphosphate + H2O + Na+[side 1] -> 2 phosphate + Na+[side 2]; Chlorobium limicola, Clostridium tetani, Desulfuromonas acetoxidans, Anaerostipes caccae [Luoto 2011]

Activators (+):
- K+ (about 1.5fold stimulation at 50 mM); Desulfuromonas acetoxidans [Luoto 2011]
- K+ (about 3fold stimulation at 50 mM); Clostridium tetani [Luoto 2011]
- K+ (about 4fold stimulation at 50 mM); Chlorobium limicola, Anaerostipes caccae [Luoto 2011]

Function:
- physiological function (enzyme belongs to a monophyletic clade comprising Na+-transporting PPases within the K+-dependent subfamily. A specific Glu residue located in the cytoplasm-membrane interface of transmembrane helix 6 appears to be central in the transport mechanism); Chlorobium limicola, Clostridium tetani, Desulfuromonas acetoxidans, Anaerostipes caccae [Luoto 2011]

Cloning:
- expression in Escherichia coli; Chlorobium limicola, Clostridium tetani, Desulfuromonas acetoxidans, Anaerostipes caccae [Luoto 2011]

References:
[Luoto 2011] Luoto, H.; Belogurov, G.; Baykov, A.; Lahti, R.; Malinen, A. Na+-translocating membrane pyrophosphatases are widespread in the microbial world and evolutionarily precede H+-translocating pyrophosphatases (2011), J. Biol. Chem., 286, 21633-21642 .